Organism: Mus musculus

Receptors in cell-cell communication lists:
- Egfr (Epidermal growth factor receptor): listed by OmniPath ligrecextra; PMID 24768768

Ligand: A0A0R4J0E1